Target: RXFP3
Organism: Homo sapiens
Identifier: Q9NSD7
Protein name: Relaxin-3 receptor 1

Regulation collected from pathway and interaction resources:
RLN3 (Relaxin-3) activates RXFP3 [BioGRID, CellCall, CellChatDB, CellPhoneDB, CellTalkDB, Guide2Pharma, HPMR, KEGG, LMPID, Ramilowski2015, Wang, connectomeDB2020, iTALK, scConnect; PMID 14522968, 15367576, 22257012, 24615237, 27245781, 25761609, 17351017, 18434306, 20159943, 24641548]
INSL5 (Insulin-like peptide INSL5) inhibits RXFP3 [CellChatDB, CellTalkDB, EMBRACE, Fantom5, Guide2Pharma, Ramilowski2015, connectomeDB2020, iTALK, scConnect; PMID 15525639, 25761609, 18582868]
RLN2 (Prorelaxin H2) activates RXFP3 [CellPhoneDB, CellTalkDB, connectomeDB2020, scConnect; PMID 32103204, 24641548, 20159943]
Signalling regulators without a cited paper, each acts on RXFP3: INSL3 [CellChatDB]; RLN1 [CellChatDB, CellPhoneDB]

Intercellular roles and location: cell surface, extracellular, plasma membrane, plasma membrane transmembrane, receptor, transmembrane